One subsystem of OptFlux repository model iLC915, a genome-scale metabolic model of Komagataella phaffii GS115: 1 reaction.

- 2.26 H2O_H2O + 2.26 ATP_C10H16N5O13P3 => 2.26 ADP_C10H15N5O10P2 + 2.26 Orthophosphate_H3PO4 in the cytoplasm. Maintenance, no gene assigned.

Subsystem: Maintenance